Organism: Shewanella halifaxensis (strain HAW-EB4)

Member: Elongation factor P, gene efp (Shal_2245), UniProt B0TUS6
  Location: Cytoplasm
  Function: Involved in peptide bond synthesis. Stimulates efficient translation and peptide-bond synthesis on native or reconstituted 70S ribosomes in vitro. Probably functions indirectly by altering the affinity of the ribosome for aminoacyl-tRNA, thus increasing their reactivity as acceptors for peptidyl transferase.
  Evidence for the pathway: by sequence model

Pathway: polypeptide chain elongation (protein biosynthesis) in Shewanella halifaxensis (strain HAW-EB4).
